Thiamine diphosphate biosynthesis in Xanthobacter versatilis

Class: Cofactor biosynthesis

Sub-pathway: thiamine phosphate from 4-amino-2-methyl-5-diphosphomethylpyrimidine and 4-methyl-5-(2-phosphoethyl)-thiazole
Step 1 of 1: Thiamine-phosphate synthase, gene thiE (Xaut_1867), UniProt A7IGG9, EC 2.5.1.3
  2-[(2R,5Z)-2-carboxy-4-methylthiazol-5(2H)-ylidene]ethyl phosphate + 4-amino-2-methyl-5-(diphosphooxymethyl)pyrimidine + 2 H(+) = thiamine phosphate + CO2 + diphosphate [RHEA:47844]
  2-(2-carboxy-4-methylthiazol-5-yl)ethyl phosphate + 4-amino-2-methyl-5-(diphosphooxymethyl)pyrimidine + 2 H(+) = thiamine phosphate + CO2 + diphosphate [RHEA:47848]
  4-methyl-5-(2-phosphooxyethyl)-thiazole + 4-amino-2-methyl-5-(diphosphooxymethyl)pyrimidine + H(+) = thiamine phosphate + diphosphate [RHEA:22328]
  Cofactors: Mg(2+)
  Function: Condenses 4-methyl-5-(beta-hydroxyethyl)thiazole monophosphate (THZ-P) and 2-methyl-4-amino-5-hydroxymethyl pyrimidine pyrophosphate (HMP-PP) to form thiamine monophosphate (TMP).
  Evidence for the pathway: by sequence model
